Candidate Homo sapiens genes, from OCR of the figure and alias matching: THRB, SLTM, THRA

Caption: Translation initiation in bacteria, Met-tRNA formylation, ribosome-mediated protein synthesis, and bypass of the pathway in PDFI-resistant bacteria. tRNAi, tRNAfMet.
Paper: Mutations in Three Distinct Loci Cause Resistance to Peptide Deformylase Inhibitors in Bacillus subtilis . Yann Duroc, et al. Antimicrob Agents Chemother. 2009 Apr;53(4):1673-1678. PMC2663100, F2
Pathway figure: Translation initiation in bacteria, Met-tRNA formylation, ribosome-mediated protein synthesis, and bypass of the pathway in PDFI-resistant bacteria
